Regulon: Rex regulon
Species: Macrococcus caseolyticus JCSC5402
Database: RegPrecise 3
Biological process: Energy metabolism
Effector: NADH
Regulator family: Rex
Regulator locus tag: MCCL_1721
Regulog: Rex - Staphylococcaceae
Regulator type: Transcription factor
Regulation mode: repressor
Size: 17 genes in 5 operons
Method: comparative genomics reconstruction; positions are relative to the first gene's start codon

Regulated operons:
Operon pflB-pflA
  Site: TTGTGATACTTTTCACGT at -74 (score 4.7)
  pflB (MCCL_0434): Pyruvate formate-lyase (EC 2.3.1.54)
  pflA (MCCL_0433): Pyruvate formate-lyase activating enzyme (EC 1.97.1.4)
Operon nirR-sirA-nasD-nasE-nasF
  Site: ATGTGAACATATTCACAA at -91 (score 5.8)
  nirR (MCCL_1342): Sirohydrochlorin ferrochelatase (EC 4.99.1.4)
  sirA (MCCL_1341): syroheme synthase
  nasD (MCCL_1340): Nitrite reductase [NAD(P)H] large subunit (EC 1.7.1.4)
  nasE (MCCL_1339): Nitrite reductase [NAD(P)H] small subunit (EC 1.7.1.4)
  nasF (MCCL_1338): Uroporphyrinogen-III methyltransferase (EC 2.1.1.107)
Operon narK
  Site: ATGTTAAACTTATCACAA at -73 (score 5.1)
  narK (MCCL_0144): nitrate-nitrite antiporter
Operon narG-narH-narJ-narI-nreA-nreB-nreC
  Site: TTGTGAAAAGTTTCATAA at -58 (score 5.4)
  narG (MCCL_0136): Respiratory nitrate reductase alpha chain (EC 1.7.99.4)
  narH (MCCL_0137): Respiratory nitrate reductase beta chain (EC 1.7.99.4)
  narJ (MCCL_0138): Respiratory nitrate reductase delta chain (EC 1.7.99.4)
  narI (MCCL_0139): Respiratory nitrate reductase gamma chain (EC 1.7.99.4)
  nreA (MCCL_0140): control of nitrate reduction protein NreA
  nreB (MCCL_0141): nitrate respiration regulation two-component system, sensor histidine kinase NreB
  nreC (MCCL_0142): two-component response regulator NreC
Operon lctP-ldh
  Site: TTGTGAAAATAATCACAA at -142 (score 6.1)
  lctP (MCCL_0162): L-lactate permease
  ldh (MCCL_0163): L-lactate dehydrogenase (EC:1.1.1.27)
